Reaction: FADH2 (MNXM1105762) + 2 H(+) (MNXM1) + hydroxysqualene (MNXM730370) = squalene (MNXM1363956) + FAD (MNXM1364149) + H2O (WATER)
Mass and charge balanced.
Compounds:
- FADH2 (MNXM1105762; chebi:58307), C27H33N9O15P2, charge -2, SMILES CC1=CC2=C(C=C1C)N(C[C@H](O)[C@H](O)[C@H](O)COP(=O)([O-])OP(=O)([O-])OC[C@H]1O[C@@H](N3C=NC4=C3N=CN=C4N)[C@H](O)[C@@H]1O)C1=C(N2)C(=O)NC(=O)N1
- H(+) (MNXM1; mnx:PROTON), H, charge 1, SMILES [H+]
- hydroxysqualene (MNXM730370; chebi:88123), C30H50O, charge 0, SMILES CC(C)=CCC/C(C)=C/CC/C(C)=C/C[C@@H](O)/C=C(\C)CC/C=C(\C)CCC=C(C)C
- squalene (MNXM1363956; chebi:15440), C30H50, charge 0, SMILES CC(C)=CCC/C(C)=C/CC/C(C)=C/CC/C=C(\C)CC/C=C(\C)CCC=C(C)C
- FAD (MNXM1364149; chebi:57692), C27H33N9O15P2, charge 0, SMILES CC1=CC2=C(C=C1C)N(C[C@H](O)[C@H](O)[C@H](O)COP(=O)(O)OP(=O)(O)OC[C@H]1O[C@@H](N3C=NC4=C3N=CN=C4N)[C@H](O)[C@@H]1O)C1=NC(=O)NC(=O)C1=N2
- H2O (WATER; mnx:WATER), H2O, charge 0, SMILES [H]O[H]

The same reaction in each source database:
- KEGG: Squalene + FAD + H2O <=> Hydroxysqualene + FADH2
- MetaCyc: squalene + FAD + H2O + H+ <= hydroxysqualene + FADH2
- Rhea: squalene + FAD + H2O + H(+) = hydroxysqualene + FADH2
- ModelSEED: H2O + FAD + Supraene = FADH2 + hydroxysqualene

Names: squalene:FAD oxidoreductase (hydroxylating); hydroxysqualene dehydroxylase
EC numbers: 1.17.8.1 (hydroxysqualene dehydroxylase)
Source identifiers: KEGG R11401, MetaCyc RXN-17128, Rhea 49088, ModelSEED rxn43624
MetaNetX MNXR192308
